Reactions and enzymes of one metabolic pathway
1. 2-aminophenol + O2 = 2-aminomuconate 6-semialdehyde
   enzyme: 2-aminophenol 1,6-dioxygenase (EC 1.13.11.74)
   note: natural substrates
   ids: KEGG R05405; MetaCyc RXN-8818; SABIO-RK 5011; BRENDA BR50513
2. 2-aminomuconate 6-semialdehyde + NAD+ + H2O = 2-aminomuconate + NADH + H+
   enzyme: aminomuconate-semialdehyde dehydrogenase (EC 1.2.1.32) [Homo sapiens ALDH8A1; Mus musculus Aldh8a1]
   note: natural substrates
   ids: KEGG R03889; MetaCyc 1.2.1.32-RXN; BRENDA BR36778
3. 2-aminomuconate + H2O = (3E)-2-oxohex-3-enedioate + NH3
   enzyme: 2-aminomuconate deaminase (EC 3.5.99.5)
   note: natural substrates
   ids: MetaCyc 3.5.99.5-RXN; BRENDA BR19267
4. (3E)-2-oxohex-3-enedioate + H+ = (2Z)-2-hydroxypenta-2,4-dienoate + CO2
   enzyme: 2-oxo-3-hexenedioate decarboxylase (EC 4.1.1.77)
   note: natural substrates
   ids: MetaCyc 4.1.1.77-RXN
Gene names in square brackets are Swiss-Prot proteins with that EC number.

Pathway: 2-aminophenol degradation (MetaCyc pathway; reactions matched in BKMS-react)